Pathway figure: Combination of targeted therapy with immunotherapy or chemotherapy in bladder cancer
Paper: Novel Combination Therapies for the Treatment of Bladder Cancer. Mei Peng, et al. Front Oncol. 2020;10:539527. PMC7873600, F2
Candidate Homo sapiens genes, from OCR of the figure and alias matching: FGFR4, FGFRL1, FGFR1, FGFR3, FGFR2, PIK3CA, PIK3CG, PIK3R3, PIK3R4, PIK3CB, PIK3CD, PIK3R5, PIK3R6, AKT2, AKT3, AKT1, CD274, MTOR

Caption: Combination of targeted therapy with immunotherapy or chemotherapy in bladder cancer. FGFR and PI3K/AKT/mTOR signing pathways are potential targets in bladder cancer. Blocking FGFR or PI3K/AKT/mTOR pathway decreased PD-L1 levels and increased immunotherapy response. On the other hand, these targeted drugs increased the pro-apoptotic effect and cytotoxic effect of chemotherapy drugs.
